A biochemical reaction

Equation:
(R)-3-(4-Hydroxyphenyl)lactate + NAD+ <=> 3-(4-Hydroxyphenyl)pyruvate + NADH + H+

Compounds:
- NAD+ (C00003, C21H28N7O14P2)
- NADH (C00004, C21H29N7O14P2)
- H+ (C00080, H)
- 3-(4-Hydroxyphenyl)pyruvate (C01179, C9H8O4)
- (R)-3-(4-Hydroxyphenyl)lactate (C03964, C9H10O4)

Substrate-product pairs:
- NAD+ / NADH (RC00001)
- 3-(4-Hydroxyphenyl)pyruvate / (R)-3-(4-Hydroxyphenyl)lactate (RC00031)

Pathways:
- Ubiquinone and other terpenoid-quinone biosynthesis (map00130)
- Tyrosine metabolism (map00350)
- Metabolic pathways (map01100)
- Biosynthesis of secondary metabolites (map01110)

Name of this reaction: (R)-3-(4-hydroxyphenyl)lactate:NAD+ 2-oxidoreductase
KEGG reaction R03337

Enzymes:
- 1.1.1.223 isopiperitenol dehydrogenase (EC 1.1.1.110)
- hydroxyphenylpyruvate reductase (EC 1.1.1.237)

Orthologs:
- hydroxycarboxylate dehydrogenase B (hcxB, K13574): E. coli hcxB
- hydroxyphenylpyruvate reductase (HPPR, K18606)
- aromatic 2-oxoacid reductase (fldH, K23109)

Comment:
- NADP+ (see R03339)

Cross-references:
- RHEA: 10783
